Pathway: wybutosine-tRNA(Phe) biosynthesis
Organism: Eremothecium gossypii (strain ATCC 10895 / CBS 109.51 / FGSC 9923 / NRRL Y-1056) (Yeast) (Ashbya gossypii)

Class: tRNA modification

Member: tRNA wybutosine-synthesizing protein 4, gene PPM2 (ADL194W), UniProt Q75AW4, EC 2.1.1.290, 2.3.1.231
  7-[(3S)-3-amino-3-carboxypropyl]wyosine(37) in tRNA(Phe) + S-adenosyl-L-methionine = 7-[(3S)-(3-amino-3-methoxycarbonyl)propyl]wyosine(37) in tRNA(Phe) + S-adenosyl-L-homocysteine [RHEA:36903]
  7-[(3S)-(3-amino-3-methoxycarbonyl)propyl]wyosine(37) in tRNA(Phe) + S-adenosyl-L-methionine + CO2 = wybutosine(37) in tRNA(Phe) + S-adenosyl-L-homocysteine + 2 H(+) [RHEA:37119]
  Location: Cytoplasm
  Function: S-adenosyl-L-methionine-dependent methyltransferase that acts as a component of the wybutosine biosynthesis pathway. Wybutosine is a hyper modified guanosine with a tricyclic base found at the 3'-position adjacent to the anticodon of eukaryotic phenylalanine tRNA. Catalyzes the final 2 independent reactions, methylation of the alpha-carboxy group of wybutosine-72 to form wybutosine-58, and methoxycarbonylation of alpha-amino group of wybutosine-58 through the fixation of CO(2) to complete wybutosine.
